Glycan: (GlcNAc)1 (Man)2
KEGG glycan G00595

Properties
* Mass: 545.5
* Composition: (GlcNAc)1 (Man)2

Reactions
* G00595 + H2O <=> G00971 + D-Mannose (R08718, EC 3.2.1.24)

Cross-references
* CCSD
* :
* 259
* 4062
* 9379
* 9380
* 9844
* 12838
* 12843
* 14108
* 16618
* 17374
* 20903
* 21492
* 38446
* 44943
* GlyTouCan:
* G31265VL
* JCGGDB:
* JCGG-STR008165

References
* Warren CD et al. The structures of oligosaccharides excreted by sheep with swainsonine toxicosis. J Biol Chem 263:15041-9 (1988) PMID:3139665
